T-LGL Survival Network 2011 (SBML model, repository KevinJChen/cellcollective) (part 3 of 3)

Publication: PMID 22102804

The blood cancer T cell large granular lymphocyte (T-LGL) leukemia is a chronic disease characterized by a clonal proliferation of cytotoxic T cells. As no curative therapy is yet known for this disease, identification of potential therapeutic targets is of immense importance. In this paper, we perform a comprehensive dynamical and structural analysis of a network model of this disease. By employing a network reduction technique, we identify the stationary states (fixed points) of the system, representing normal and diseased (T-LGL) behavior, and analyze their precursor states (basins of attraction) using an asynchronous Boolean dynamic framework. This analysis identifies the T-LGL states of 54 components of the network, out of which 36 (67%) are corroborated by previous experimental evidence and the rest are novel predictions. We further test and validate one of these newly identified states experimentally. Specifically, we verify the prediction that the node SMAD is over-active in leukemic T-LGL by demonstrating the predominant phosphorylation of the SMAD family members Smad2 and Smad3. Our systematic perturbation analysis using dynamical and structural methods leads to the identification of 19 potential therapeutic targets, 68% of which are corroborated by experimental evidence. The novel therapeutic targets provide valuable guidance for wet-bench experiments. In addition, we successfully identify two new candidates for engineering long-lived T cells necessary for the delivery of virus and cancer vaccines. Overall, this study provides a bird's-eye-view of the avenues available for identification of therapeutic targets for similar diseases through perturbation of the underlying signal transduction network.

- P2 [cytosol]: level 1 if S_55 = 1 and not (S_28 = 1 or S_53 = 1) or S_20 = 1 and not (S_28 = 1 or S_53 = 1); otherwise 0
   inputs: Stimuli2 [extracellular] (inhibits), Apoptosis [cytosol] (inhibits), P2 [cytosol] (activates), IFNG [cytosol] (activates)
   IFNG positively regulates P2 [1, 2]. P2 positively regulates P2 [1, 2]. Sti
- ZAP70 [cytosol]: level 1 if S_5 = 1 and not (S_48 = 1 or S_28 = 1); otherwise 0
   inputs: LCK [cytosol] (activates), FYN [cytosol] (inhibits), Apoptosis [cytosol] (inhibits)
   LCK positively regulates ZAP70 [1, 2, 3, 4]. FYN negatively regulates ZAP70 [1, 4]. Apoptosis negatively regulates ZAP70.
- TCR [cytosol]: level 1 if S_46 = 1 and not (S_28 = 1 or S_58 = 1); otherwise 0
   inputs: CTLA4 [cytosol] (inhibits), Apoptosis [cytosol] (inhibits), Stimuli [extracellular] (activates)
   Stimuli positively regulates TCR [1, 2, 4]. CTLA4 and Apoptosis negatively regulate TCR [1, 3, 4].
- PLCG1 [cytosol]: level 1 if S_16 = 1 and not (S_28 = 1) or S_45 = 1 and not (S_28 = 1); otherwise 0
   inputs: PDGFR [cytosol] (activates), GRB2 [cytosol] (activates), Apoptosis [cytosol] (inhibits)
   GRB2 positively regulates PLCG1 [1,3]. PDGFR positively regulates PLCG1 [1, 2, 3].Apoptosis negatively regulates PLCG1.
- FasT [cytosol]: level 1 if S_14 = 1 and not (S_28 = 1); otherwise 0
   inputs: Apoptosis [cytosol] (inhibits), NFKB [cytosol] (activates)
   NFKB positively regulates FasT [1, 2, 3]. Apoptosis negatively regulates FasT.
- S1P [cytosol]: level 1 if S_37 = 1 and not (S_28 = 1 or S_33 = 1); otherwise 0
   inputs: SPHK1 [cytosol] (activates), Ceramide [cytosol] (inhibits), Apoptosis [cytosol] (inhibits)
   SPHK1 positively regulates S1P [1, 2, 3, 5]. Ceramide negatively regulates S1P [1, 4, 5]. Apoptosis negatively regulates S1P.
- Apoptosis [cytosol]: level 1 if S_4 = 1 or S_28 = 1; otherwise 0
   inputs: Caspase [cytosol] (activates), Apoptosis [cytosol] (activates)
   Apoptosis positively regulates Apoptosis [1, 2]. Caspase positively regulates Apoptosis [1, 2]
- IFNGT [cytosol]: level 1 if S_11 = 1 and not (S_28 = 1) or S_52 = 1 and not (S_28 = 1) or S_2 = 1 and not (S_28 = 1); otherwise 0
   inputs: STAT3 [cytosol] (activates), TBET [cytosol] (activates), NFAT [cytosol] (activates), Apoptosis [cytosol] (inhibits)
   STAT3 positively regulates IFNGT [1, 4]. NFAT positively regulates IFNGT [1, 2, 4]. TBET positively regulates IFNGT [1, 3, 4]. Apoptosis negatively regulates IFNGT .
- ERK [cytosol]: level 1 if S_17 = 1 and S_31 = 1 and not (S_28 = 1); otherwise 0
   inputs: PI3K [cytosol] (activates), Apoptosis [cytosol] (inhibits), MEK [cytosol] (activates)
   MEK in conjunction with PI3K positively regulates Erk [1, 2, 3, 4].Apoptosis negatively regulates Erk.
- PI3K [cytosol]: level 1 if S_57 = 1 and not (S_28 = 1) or S_45 = 1 and not (S_28 = 1); otherwise 0
   inputs: PDGFR [cytosol] (activates), Apoptosis [cytosol] (inhibits), RAS [cytosol] (activates)
   RAS or PDGFR independently positively regulate PI3K [1, 2, 3, 4].Apoptosis negatively regulates PI3K.
- IL2 [cytosol]: level 1 if S_52 = 1 and not (S_28 = 1 or S_2 = 1) or S_14 = 1 and not (S_28 = 1 or S_2 = 1) or S_11 = 1 and not (S_28 = 1 or S_2 = 1); otherwise 0
   inputs: STAT3 [cytosol] (activates), TBET [cytosol] (inhibits), Apoptosis [cytosol] (inhibits), NFAT [cytosol] (activates), NFKB [cytosol] (activates)
   STAT3 positively regulates IL2 [1, 6]. NFAT positively regulates IL2 [1, 3, 6]. NFKB positively regulates IL2 [1, 3, 4, 5, 6]. TBET and Apoptosis negatively regulates IL2 [1, 2, 6].
- Ceramide [cytosol]: level 1 if S_49 = 1 and not (S_26 = 1 or S_28 = 1); otherwise 0
   inputs: S1P [cytosol] (inhibits), Apoptosis [cytosol] (inhibits), Fas [cytosol] (activates)
   Fas positively regulates Ceramide [1, 3]. S1P negatively regulates Ceramide [1, 2, 3].Apoptosis negatively regulates Ceramide [1].
- DISC [cytosol]: level 1 if S_25 = 1 and (S_33 = 1 or S_49 = 1 and not (S_50 = 1) or S_49 = 1 and S_32 = 1) and not (S_28 = 1); otherwise 0
   inputs: Ceramide [cytosol] (activates), FLIP [cytosol] (inhibits), Apoptosis [cytosol] (inhibits), Fas [cytosol] (activates), FasT [cytosol] (activates), IL2 [cytosol] (activates)
   Ceramide positively regulates DISC [1, 6]. FasT in conjunction with either Fas or IL2 activates DISC [1, 2, 3, 4, 6]. FLIP negative regulates DISC [1, 5, 6].Apoptosis negatively regulates DISC [1].
- RANTES [cytosol]: level 1 if S_14 = 1 and not (S_28 = 1); otherwise 0
   inputs: Apoptosis [cytosol] (inhibits), NFKB [cytosol] (activates)
   NFKB positively regulates RANTES [1, 2, 3, 4].Apoptosis negatively regulates RANTES.
- IL2RAT [cytosol]: level 1 if S_32 = 1 and (S_11 = 1 or S_14 = 1) and not (S_28 = 1); otherwise 0
   inputs: STAT3 [cytosol] (activates), Apoptosis [cytosol] (inhibits), NFKB [cytosol] (activates), IL2 [cytosol] (activates)
   IL2 in conjunction with either STAT3 or NFKB positively regulates IL2RAT [1, 2, 3, 4, 5].Apoptosis negatively regulates IL2RAT.
- SPHK1 [cytosol]: level 1 if S_45 = 1 and not (S_28 = 1); otherwise 0
   inputs: PDGFR [cytosol] (activates), Apoptosis [cytosol] (inhibits)
   PDGFR positively regulates SPHK1 [1, 2, 3, 4]. Apoptosis negatively regulates SPHK1.
- Proliferation [cytosol]: level 1 if S_11 = 1 and not (S_28 = 1 or S_19 = 1); otherwise 0
   inputs: P27 [cytosol] (inhibits), STAT3 [cytosol] (activates), Apoptosis [cytosol] (inhibits)
   STAT3 positively regulates Proliferation [1, 3].P27 negatively regulates Proliferation [1, 2, 3]. Apoptosis negatively regulates Proliferation.
- MCL1 [cytosol]: level 1 if S_1 = 1 and S_11 = 1 and S_31 = 1 and S_14 = 1 and not (S_34 = 1 or S_28 = 1); otherwise 0
   inputs: DISC [cytosol] (inhibits), STAT3 [cytosol] (activates), PI3K [cytosol] (activates), Apoptosis [cytosol] (inhibits), IL2RB [cytosol] (activates), NFKB [cytosol] (activates)
   IL2RB, NFKB, PI3K, and STAT3 all in conjunction positively regulates MCL1 [1, 2, 3, 4, 5, 6, 7, 8, 9]. DISC negatively regulates MCL1 [9]. Apoptosis negatively regulates MCL1.
- FasL [cytosol]: level 1 if S_52 = 1 and not (S_28 = 1) or S_30 = 1 and not (S_28 = 1) or S_11 = 1 and not (S_28 = 1) or S_14 = 1 and not (S_28 = 1); otherwise 0
   inputs: STAT3 [cytosol] (activates), ERK [cytosol] (activates), Apoptosis [cytosol] (inhibits), NFAT [cytosol] (activates), NFKB [cytosol] (activates)
   ERK positively regulates FASL [1, 4]. STAT3 positively regulates FASL [1, 4]. NFKB positively regulates FASL [1, 2, 4]. NFAT positively regulates FASL [1, 3, 4]. Apoptosis negatively regulates FASL.
- SMAD [cytosol]: level 1 if S_47 = 1 and not (S_28 = 1); otherwise 0
   inputs: GPCR [cytosol] (activates), Apoptosis [cytosol] (inhibits)
   GPCR positively regulates SMAD [1, 2, 3].
- BID [cytosol]: level 1 if S_4 = 1 and not (S_60 = 1 or S_28 = 1 or S_39 = 1) or S_44 = 1 and not (S_60 = 1 or S_28 = 1 or S_39 = 1); otherwise 0
   inputs: MCL1 [cytosol] (inhibits), GZMB [cytosol] (activates), Caspase [cytosol] (activates), Apoptosis [cytosol] (inhibits), BclxL [cytosol] (inhibits)
   Caspase positively regulates BID [1, 3, 4, 8]. GZMB positively regulates BID [1, 2, 5, 6, 8]. Bclxl negatively regulates BID [1, 8]. MCL1 negatively regulates BID [1, 7, 8]. Apoptosis negatively regulates BID.
- Cytoskeleton_signaling [cytosol]: level 1 if S_48 = 1 and not (S_28 = 1); otherwise 0
   inputs: FYN [cytosol] (activates), Apoptosis [cytosol] (inhibits)
   FYN positively regulates Cytoskeleton_signaling [1, 2].Apoptosis negatively regulates Cytoskeleton_signaling.
- GZMB [cytosol]: level 1 if S_2 = 1 and not (S_28 = 1) or S_9 = 1 and S_55 = 1 and not (S_28 = 1); otherwise 0
   inputs: TBET [cytosol] (activates), Apoptosis [cytosol] (inhibits), IFNG [cytosol] (activates), CREB [cytosol] (activates)
   CREB in conjunction with IFNG positively regulate GZMB [1, 3]. TBET positively regulates GZMB [1, 2, 3]. Apoptosis negatively regulates GZMB.
- PDGFR [cytosol]: level 1 if S_10 = 1 and not (S_28 = 1) or S_26 = 1 and not (S_28 = 1); otherwise 0
   inputs: PDGF [extracellular] (activates), Apoptosis [cytosol] (inhibits), S1P [cytosol] (activates)
   S1P positively regulates PDGFR [1, 2, 3]. PDGF positively regulates PDGFR [1, 2, 3]. Apoptosis negatively regulates PDGFR.
- GPCR [cytosol]: level 1 if S_26 = 1 and not (S_28 = 1); otherwise 0
   inputs: S1P [cytosol] (activates), Apoptosis [cytosol] (inhibits)
   S1P positively regulates GPCR [1, 2, 3, 4, 5]. Apoptosis negatively regulates GPCR.
- FYN [cytosol]: level 1 if S_23 = 1 and not (S_28 = 1) or S_1 = 1 and not (S_28 = 1); otherwise 0
   inputs: Apoptosis [cytosol] (inhibits), IL2RB [cytosol] (activates), TCR [cytosol] (activates)
   TCR positively regulates FYN [1, 2, 4]. IL2RB positively regulates FYN [1, 3, 4].Apoptosis negatively regulates FYN.
- Fas [cytosol]: level 1 if S_25 = 1 and S_40 = 1 and not (S_28 = 1 or S_6 = 1); otherwise 0
   inputs: Apoptosis [cytosol] (inhibits), FasL [cytosol] (activates), sFas [cytosol] (inhibits), FasT [cytosol] (activates)
   FasT in conjunction with FasL positively regulates FAS [1, 2, 4]. sFAS negatively regulates Fas [1, 3, 4]. Apoptosis negatively regulates Fas.
- FLIP [cytosol]: level 1 if S_9 = 1 and S_55 = 1 and not (S_28 = 1 or S_34 = 1) or S_14 = 1 and not (S_28 = 1 or S_34 = 1); otherwise 0
   inputs: DISC [cytosol] (inhibits), Apoptosis [cytosol] (inhibits), IFNG [cytosol] (activates), NFKB [cytosol] (activates), CREB [cytosol] (activates)
   NFKB positively regulates FLIP [1, 2, 5]. CREB in conjunction with IFNG positively regulates FLIP [1, 3, 4, 5]. DISC negatively regulates FLIP [1, 5]Apoptosis negatively regulates FLIP [1]
- NFAT [cytosol]: level 1 if S_31 = 1 and not (S_28 = 1); otherwise 0
   inputs: PI3K [cytosol] (activates), Apoptosis [cytosol] (inhibits)
   PI3K positively regulates NFAT [1, 2]Apoptosis negatively regulates NFAT.
- IL2RA [cytosol]: level 1 if S_32 = 1 and S_36 = 1 and not (S_28 = 1 or S_54 = 1); otherwise 0
   inputs: Apoptosis [cytosol] (inhibits), IL2RA [cytosol] (inhibits), IL2RAT [cytosol] (activates), IL2 [cytosol] (activates)
   IL2 with IL2RAT positively regulates IL2RA [1, 3, 4].  Apoptosis negatively regulates IL2RA.
- IFNG [cytosol]: level 1 if S_46 = 1 and S_29 = 1 and not (S_20 = 1 or S_28 = 1 or S_41 = 1) or S_32 = 1 and S_29 = 1 and not (S_20 = 1 or S_28 = 1 or S_41 = 1) or S_27 = 1 and S_29 = 1 and not (S_20 = 1 or S_28 = 1 or S_41 = 1); otherwise 0
   inputs: IFNGT [cytosol] (activates), SMAD [cytosol] (inhibits), IL15 [extracellular] (activates), P2 [cytosol] (inhibits), Apoptosis [cytosol] (inhibits), Stimuli [extracellular] (activates), IL2 [cytosol] (activates)
   IL15 positively regulates IFNG [1, 4]. IL2 positively regulates IFNG [1, 4].
- TNF [cytosol]: level 1 if S_14 = 1 and not (S_28 = 1); otherwise 0
   inputs: Apoptosis [cytosol] (inhibits), NFKB [cytosol] (activates)
   NFKB positively regulates TNF [1, 2, 3]. Apoptosis negatively regulates TNF.
- RAS [cytosol]: level 1 if S_16 = 1 and not (S_28 = 1 or S_18 = 1) or S_24 = 1 and not (S_28 = 1 or S_18 = 1); otherwise 0
   inputs: GRB2 [cytosol] (activates), Apoptosis [cytosol] (inhibits), GAP [cytosol] (inhibits), PLCG1 [cytosol] (activates)
   GRB2 positively regulates Ras [1, 3]. PLCG1 positively regulates Ras [1, 3].
- CTLA4 [cytosol]: level 1 if S_23 = 1 and not (S_28 = 1); otherwise 0
   inputs: Apoptosis [cytosol] (inhibits), TCR [cytosol] (activates)
   TCR positively regulates CTLA4. Apoptosis negatively regulates CTLA4 and is dominant to TCR. [1, 2, 3].
- JAK [cytosol]: level 1 if S_54 = 1 and not (S_28 = 1 or S_51 = 1 or S_13 = 1) or S_35 = 1 and not (S_28 = 1 or S_51 = 1 or S_13 = 1) or S_1 = 1 and not (S_28 = 1 or S_51 = 1 or S_13 = 1) or S_55 = 1 and not (S_28 = 1 or S_51 = 1 or S_13 = 1); otherwise 0
   inputs: RANTES [cytosol] (activates), Apoptosis [cytosol] (inhibits), IL2RB [cytosol] (activates), IFNG [cytosol] (activates), IL2RA [cytosol] (activates), CD45 [extracellular] (inhibits), SOCS [cytosol] (inhibits)
   IFNG positively regulates JAK [1, 2, 8]. IL2RA positively regulates JAK [1, 3, 4, 8]. IL2RB positively regulates JAK [1, 6, 8]. RANTES positively regulates JAK [1, 7, 8]. CD45 negatively regulates JAK [1, 5, 8]. SOCS negatively regulates JAK [1, 8].Apoptosis negatively regulates JAK.
- BclxL [cytosol]: level 1 if S_14 = 1 and not (S_28 = 1 or S_42 = 1 or S_44 = 1 or S_34 = 1) or S_11 = 1 and not (S_28 = 1 or S_42 = 1 or S_44 = 1 or S_34 = 1); otherwise 0
   inputs: DISC [cytosol] (inhibits), STAT3 [cytosol] (activates), GZMB [cytosol] (inhibits), Apoptosis [cytosol] (inhibits), NFKB [cytosol] (activates), BID [cytosol] (inhibits)
   STAT3 positively regulates Bclxl [1, 6]. NFKB positively regulates Bclxl [1, 4, 5, 6].